Pathway figure: Mitochondrial protein Sideroflexin 3 (SFXN3) influences neurodegeneration pathways in vivo
Paper: The mitochondrial protein Sideroflexin 3 (SFXN3) influences neurodegeneration pathways in vivo . Leire M. Ledahawsky, et al. FEBS J. 2022 Jul;289(13):3894-3914. PMC9542548, F5
Candidate Homo sapiens genes, from OCR of the figure and alias matching: EPO, HPX, ERFE, HAMP, PSS, TES, FTL, BCL10, EPAS1, ALAS2

Caption: Iron homeostasis signalling pathway showing proteins identified by ≥ 2 unique peptides and fold change ≥ 20%, mapped by IPA. Green nodes represent downregulated proteins, red nodes represent upregulated proteins, grey nodes represent proteins that were identified in the proteomics dataset but whose expression levels were not significantly altered by a fold change ≥ 20%, and white nodes represent proteins or groups/families of molecules that were either not present or sufficiently represented (respectively) in the proteomics dataset. Solid lines represent direct interactions and dotted lines represent indirect interactions. Double circle represents a family of proteins. FXN, Frataxin; HGB, Haemoglobin; NUBP1, nucleotide binding protein 1.
